MNXR182607: Digalactosyldiacylglycerol synthase

Reaction: UDP + H(+) + 1-18:2-2-16:0-digalactosyldiacylglycerol = UDP-alpha-D-galactose + 18:1-16:1-MGDG
Mass and charge balanced.
Compounds:
- UDP (MNXM1102128; chebi:58223), C9H11N2O12P2, charge -3, SMILES O=C1C=CN([C@@H]2O[C@H](COP(=O)([O-])OP(=O)([O-])[O-])[C@@H](O)[C@H]2O)C(=O)N1
- H(+) (MNXM1; mnx:PROTON), H, charge 1, SMILES [H+]
- 1-18:2-2-16:0-digalactosyldiacylglycerol (MNXM9562; metacycM:CPD-8161), C49H88O15, charge 0, SMILES CCCCC/C=C\C/C=C\CCCCCCCC(=O)OC[C@H](CO[C@@H]1O[C@H](CO[C@@H]2O[C@H](CO)[C@H](O)[C@H](O)[C@H]2O)[C@H](O)[C@H](O)[C@H]1O)OC(=O)CCCCCCCCCCCCCCC
- UDP-alpha-D-galactose (MNXM1104754; chebi:66914), C15H22N2O17P2, charge -2, SMILES O=C1C=CN([C@@H]2O[C@H](COP(=O)([O-])OP(=O)([O-])O[C@H]3O[C@H](CO)[C@H](O)[C@H](O)[C@H]3O)[C@@H](O)[C@H]2O)C(=O)N1
- 18:1-16:1-MGDG (MNXM7971; chebi:191330), C43H78O10, charge 0, SMILES CCCCCCCC/C=C\CCCCCCCC(=O)OC[C@H](CO[C@@H]1O[C@H](CO)[C@H](O)[C@H](O)[C@H]1O)OC(=O)CCCCC/C=C\CCCCCCCC
EC numbers: 2.4.1.241 (digalactosyldiacylglycerol synthase)

The same reaction in each source database:
- ModelSEED rxn38917 (Digalactosyldiacylglycerol synthase; RXN-1225.c.chlamyexp.CPD-2188_CPD-8161): UDP-galactose + 1-(9Z-octadecenoyl)-2-(7Z-hexadecenoyl)-3-O-beta-D-galactosyl-sn-glycerol, = UDP + 1-18:2-2-16:0-digalactosyldiacylglycerol
